ADP-L-glycero-beta-D-manno-heptose biosynthesis in Pseudomonas putida (strain GB-1)

Class: Nucleotide-sugar biosynthesis

Sub-pathway: ADP-L-glycero-beta-D-manno-heptose from D-glycero-beta-D-manno-heptose 7-phosphate
Step 1 of 4: Bifunctional protein HldE, gene hldE (PputGB1_4983), UniProt B0KL32, EC 2.7.1.167, 2.7.7.70
  D-glycero-beta-D-manno-heptose 7-phosphate + ATP = D-glycero-beta-D-manno-heptose 1,7-bisphosphate + ADP + H(+) [RHEA:27473]
  D-glycero-beta-D-manno-heptose 1-phosphate + ATP + H(+) = ADP-D-glycero-beta-D-manno-heptose + diphosphate [RHEA:27465]
  Function: Catalyzes the phosphorylation of D-glycero-D-manno-heptose 7-phosphate at the C-1 position to selectively form D-glycero-beta-D-manno-heptose-1,7-bisphosphate.
  Function: Catalyzes the ADP transfer from ATP to D-glycero-beta-D-manno-heptose 1-phosphate, yielding ADP-D-glycero-beta-D-manno-heptose.
  Evidence for the pathway: by sequence model
Step 3 of 4: Bifunctional protein HldE, gene hldE (PputGB1_4983), UniProt B0KL32, EC 2.7.1.167, 2.7.7.70
  D-glycero-beta-D-manno-heptose 7-phosphate + ATP = D-glycero-beta-D-manno-heptose 1,7-bisphosphate + ADP + H(+) [RHEA:27473]
  D-glycero-beta-D-manno-heptose 1-phosphate + ATP + H(+) = ADP-D-glycero-beta-D-manno-heptose + diphosphate [RHEA:27465]
  Evidence for the pathway: by sequence model
